RHEA:78583: eicosanoyl-CoA + acetyl-CoA = 3-oxodocosanoyl-CoA + CoA

Participants:
- eicosanoyl-CoA [icosanoyl-CoA(4−)]: CHEBI:57380; formula C41H70N7O17P3S, charge -4; SMILES CCCCCCCCCCCCCCCCCCCC(=O)SCCNC(=O)CCNC(=O)[C@H](O)C(C)(C)COP(=O)([O-])OP(=O)([O-])OC[C@H]1O[C@@H](n2cnc3c(N)ncnc32)[C@H](O)[C@@H]1OP(=O)([O-])[O-]
- acetyl-CoA [acetyl-CoA(4−)]: CHEBI:57288; formula C23H34N7O17P3S, charge -4; SMILES CC(=O)SCCNC(=O)CCNC(=O)[C@H](O)C(C)(C)COP(=O)([O-])OP(=O)([O-])OC[C@H]1O[C@@H](n2cnc3c(N)ncnc32)[C@H](O)[C@@H]1OP(=O)([O-])[O-]
- 3-oxodocosanoyl-CoA [3-oxodocosanoyl-CoA(4−)]: CHEBI:71451; formula C43H72N7O18P3S, charge -4; SMILES CCCCCCCCCCCCCCCCCCCC(=O)CC(=O)SCCNC(=O)CCNC(=O)[C@H](O)C(C)(C)COP(=O)([O-])OP(=O)([O-])OC[C@H]1O[C@@H](n2cnc3c(N)ncnc32)[C@H](O)[C@@H]1OP(=O)([O-])[O-]
- CoA [coenzyme A(4−)]: CHEBI:57287; formula C21H32N7O16P3S, charge -4; SMILES CC(C)(COP(=O)([O-])OP(=O)([O-])OC[C@H]1O[C@@H](n2cnc3c(N)ncnc32)[C@H](O)[C@@H]1OP(=O)([O-])[O-])[C@@H](O)C(=O)NCCC(=O)NCCS
Reaction SMILES (left to right): CCCCCCCCCCCCCCCCCCCC(=O)SCCNC(=O)CCNC(=O)[C@H](O)C(C)(C)COP(=O)([O-])OP(=O)([O-])OC[C@H]1O[C@@H](N2C=NC3=C2N=CN=C3N)[C@H](O)[C@@H]1OP(=O)([O-])[O-].CC(=O)SCCNC(=O)CCNC(=O)[C@H](O)C(C)(C)COP(=O)([O-])OP(=O)([O-])OC[C@H]1O[C@@H](N2C=NC3=C2N=CN=C3N)[C@H](O)[C@@H]1OP(=O)([O-])[O-]>>CCCCCCCCCCCCCCCCCCCC(=O)CC(=O)SCCNC(=O)CCNC(=O)[C@H](O)C(C)(C)COP(=O)([O-])OP(=O)([O-])OC[C@H]1O[C@@H](N2C=NC3=C2N=CN=C3N)[C@H](O)[C@@H]1OP(=O)([O-])[O-].CC(C)(COP(=O)([O-])OP(=O)([O-])OC[C@H]1O[C@@H](N2C=NC3=C2N=CN=C3N)[C@H](O)[C@@H]1OP(=O)([O-])[O-])[C@@H](O)C(=O)NCCC(=O)NCCS
Status: approved, chemically balanced.
Gene Ontology function: GO:0003988 acetyl-CoA C-acyltransferase activity
Specific form of: a long-chain fatty acyl-CoA + acetyl-CoA = a long-chain 3-oxo-fatty acyl-CoA + CoA (RHEA:78899)

Enzymes curated in Swiss-Prot (5 proteins, 3 organisms):
- Homo sapiens (Human): ACAA1, 3-ketoacyl-CoA thiolase, peroxisomal (P09110; physiological direction right-to-left; curator inference; PMID:2882519)
- Mus musculus (Mouse): Acaa1b, 3-ketoacyl-CoA thiolase B, peroxisomal (Q8VCH0; physiological direction right-to-left; by similarity); Acaa1a, 3-ketoacyl-CoA thiolase A, peroxisomal (Q921H8; physiological direction right-to-left; by similarity)
- Rattus norvegicus (Rat): Acaa1b, 3-ketoacyl-CoA thiolase B, peroxisomal (P07871; physiological direction right-to-left; curator inference; PMID:2882519); Acaa1a, 3-ketoacyl-CoA thiolase A, peroxisomal (P21775; physiological direction right-to-left; curator inference; PMID:9325339)
